# G10518 + H2O <=> D-Glucose + D-Glucose 6-phosphate
KEGG reaction R06112

## Equation
G10518 + H2O <=> D-Glucose + D-Glucose 6-phosphate

## Compounds
- H2O (C00001, H2O)
- D-Glucose (C00031, C6H12O6)
- D-Glucose 6-phosphate (C00092, C6H13O9P)

## Enzymes
- 6-phospho-beta-glucosidase (EC 3.2.1.86)

## Comment
- Same as: R00839
